Organism: Pseudomonas sp. (strain AK-1)

Member: Gamma-butyrobetaine dioxygenase, UniProt P80193, EC 1.14.11.1
  4-(trimethylamino)butanoate + 2-oxoglutarate + O2 = carnitine + succinate + CO2 [RHEA:24028]
  Cofactors: Fe(2+), L-ascorbate
  Function: Catalyzes the formation of L-carnitine from gamma-butyrobetaine.
  Evidence for the pathway: by similarity

Pathway: carnitine biosynthesis (amine and polyamine biosynthesis) in Pseudomonas sp. (strain AK-1).
